SHANK1: pathway-derived functional interactions
Reactome functional interaction network. Organism: Homo sapiens.

SHANK1 is functionally linked, without direction, to [same complex, shared input] DBNL, DLG2, DLG3, DLG4, DLGAP1, DLGAP2, DLGAP3, DLGAP4, GRM1, GRM5, HOMER1, HOMER2, HOMER3, NLGN1, NLGN2, NLGN3, NLGN4X, NLGN4Y, NRXN1, NRXN2, NRXN3, SHARPIN.